Relations of Homo sapiens MIR543 in Comparative Toxicogenomics Database, through Pathway Commons

MIR543 is affected by Radon [PMID 23294299]; benzo[a]pyrene [PMID 27901495]; hydrogen peroxide [PMID 26339600]; methylisothiazolinone [PMID 31629900]; sodium arsenite [PMID 25879800].